Organism: Homo sapiens
Source: DisGeNet, disease

Members (4):
BCL10, DICER1, FAS, KIT

Category: Male Germ Cell Tumor